# PEA15 (proliferation and apoptosis adaptor protein 15)

Organism: Homo sapiens
Source: PhosphoSitePlus regulatory sites

Modified sites with a known effect (2):
- S104 phosphorylation: TKLTRIPsAKKYKDI | function: molecular association, regulation; intracellular localization; protein conformation | process: carcinogenesis, induced; cell motility, induced; apoptosis, inhibited; transcription, induced; autophagy, altered; signaling pathway regulation | protein binding: FADD (induced) | PMID 17700518; 20452983; 21285289; 30569123; 34241740; 34615962; 34997083
- S116 phosphorylation: KDIIRQPsEEEIIKL | function: molecular association, regulation; protein stabilization; intracellular localization; protein conformation | process: carcinogenesis, induced; autophagy, induced; cell motility, induced; apoptosis, inhibited; transcription, induced; autophagy, altered; signaling pathway regulation | protein binding: FADD (induced) | PMID 12808093; 17227770; 17700518; 20452983; 21285289; 25416196; 30569123; 33574916; 34241740; 34615962; 34997083

Protein type: Apoptosis; Motility/polarity/chemotaxis
UniProt: Q15121
